# SLC8A1
Organism: Homo sapiens
Identifier: P32418
Protein name: Sodium/calcium exchanger 1

Regulation collected from pathway and interaction resources:
AR (Androgen receptor) induces transcription of SLC8A1 [ExTRI, HTRIdb, NTNU.Curated, ReMap, DoRothEA confidence D; PMID 19945464, 20610535]
GATA4 (Transcription factor GATA-4) induces transcription of SLC8A1 [ExTRI, GEREDB, NTNU.Curated; PMID 10212268, 16966329]
SRF (Serum response factor) induces transcription of SLC8A1 [ExTRI, GEREDB, NTNU.Curated; PMID 10212268, 16966329]
E2F4 (Transcription factor E2F4) regulates transcription of SLC8A1 [HTRIdb; PMID 17531812]
EGR1 (Early growth response protein 1) represses transcription of SLC8A1 [ExTRI, GEREDB, NTNU.Curated, PAZAR, DoRothEA confidence D; PMID 15621046]
FOSB+JUN complex induces transcription of SLC8A1 [ExTRI, NTNU.Curated; PMID 19945464]
FOSB+JUNB complex induces transcription of SLC8A1 [ExTRI, NTNU.Curated; PMID 19945464]
FOSB+JUND complex induces transcription of SLC8A1 [ExTRI, NTNU.Curated; PMID 19945464]
FOSL1+JUN complex induces transcription of SLC8A1 [ExTRI, NTNU.Curated; PMID 19945464]
FOSL1+JUNB complex induces transcription of SLC8A1 [ExTRI, NTNU.Curated; PMID 19945464]
FOSL1+JUND complex induces transcription of SLC8A1 [ExTRI, NTNU.Curated; PMID 19945464]
FOSL2+JUN complex induces transcription of SLC8A1 [ExTRI, NTNU.Curated; PMID 19945464]
FOSL2+JUNB complex induces transcription of SLC8A1 [ExTRI, NTNU.Curated; PMID 19945464]
FOSL2+JUND complex induces transcription of SLC8A1 [ExTRI, NTNU.Curated; PMID 19945464]
FOS+JUN complex induces transcription of SLC8A1 [ExTRI, NTNU.Curated; PMID 19945464]
FOS+JUNB complex induces transcription of SLC8A1 [ExTRI, NTNU.Curated; PMID 19945464]
FOS+JUND complex induces transcription of SLC8A1 [ExTRI, NTNU.Curated; PMID 19945464]
HIF1A (Hypoxia-inducible factor 1-alpha) induces transcription of SLC8A1 [ExTRI, NTNU.Curated; PMID 21613675]
JUN complex induces transcription of SLC8A1 [ExTRI, NTNU.Curated; PMID 19945464]
JUN (Transcription factor Jun) induces transcription of SLC8A1 [ExTRI, NTNU.Curated; PMID 19945464]
JUNB complex induces transcription of SLC8A1 [ExTRI, NTNU.Curated; PMID 19945464]
JUNB (Transcription factor JunB) induces transcription of SLC8A1 [ExTRI, NTNU.Curated; PMID 19945464]
JUNB+JUND complex induces transcription of SLC8A1 [ExTRI, NTNU.Curated; PMID 19945464]
JUND complex induces transcription of SLC8A1 [ExTRI, NTNU.Curated; PMID 19945464]
JUN+JUNB complex induces transcription of SLC8A1 [ExTRI, NTNU.Curated; PMID 19945464]
JUN+JUND complex induces transcription of SLC8A1 [ExTRI, NTNU.Curated; PMID 19945464]
NKX2-5 (Homeobox protein Nkx-2.5) induces transcription of SLC8A1 [ExTRI, NTNU.Curated; PMID 19638401]
RCOR2 (REST corepressor 2) represses transcription of SLC8A1 [ExTRI, NTNU.Curated; PMID 23069678]
REST (RE1-silencing transcription factor) represses transcription of SLC8A1 [ExTRI, NTNU.Curated; PMID 23069678]
Transcription factors without a cited paper, each regulates transcription of SLC8A1: ESR1 [KEGG, PAZAR, DoRothEA confidence A]
hsa-miR-1-3p targets the mRNA of SLC8A1 [miRTarBase; PMID 22362515, 36035156]
hsa-miR-214 targets the mRNA of SLC8A1 [ncRDeathDB; PMID 25593579]
hsa-miR-214* targets the mRNA of SLC8A1 [ncRDeathDB; PMID 25593579]
hsa-miR-223-3p targets the mRNA of SLC8A1 [ncRDeathDB; PMID 25481039]
hsa-miR-223-5p targets the mRNA of SLC8A1 [ncRDeathDB; PMID 25481039]
Binding partners, no direction known: TRPC3 [HPRD, TRIP; PMID 14736881, 17012351, 17129578, 20351294]; YWHAB [HPRD, LMPID; PMID 16679322]; YWHAE [HPRD, LMPID; PMID 16679322]; YWHAQ [HPRD, LMPID; PMID 16679322]

Intercellular roles and location: cell surface, intracellular, plasma membrane, plasma membrane transmembrane, receptor, transmembrane, transporter